MNXR203498: reaction in the MetaNetX namespace

Reaction: L-seryl-tRNA(Ser) (MNXM1091293) + acetyl-CoA (MNXM1104266) = N-acetyl-L-seryl-tRNA(Ser) (MNXM1563489) + CoA (MNXM727276)
Not balanced or not checked.
Compounds:
- L-seryl-tRNA(Ser) (MNXM1091293; rheaG:9703)
- acetyl-CoA (MNXM1104266; chebi:57288), C23H34N7O17P3S, charge -4, SMILES CC(=O)SCCNC(=O)CCNC(=O)[C@H](O)C(C)(C)COP(=O)([O-])OP(=O)([O-])OC[C@H]1O[C@@H](N2C=NC3=C2N=CN=C3N)[C@H](O)[C@@H]1OP(=O)([O-])[O-]
- N-acetyl-L-seryl-tRNA(Ser) (MNXM1563489; rheaG:19806)
- CoA (MNXM727276; chebi:57287), C21H32N7O16P3S, charge -4, SMILES CC(C)(COP(=O)([O-])OP(=O)([O-])OC[C@H]1O[C@@H](N2C=NC3=C2N=CN=C3N)[C@H](O)[C@@H]1OP(=O)([O-])[O-])[C@@H](O)C(=O)NCCC(=O)NCCS

The same reaction in each source database:
- Rhea 82075: L-seryl-tRNA(Ser) + acetyl-CoA = N-acetyl-L-seryl-tRNA(Ser) + CoA
